One subsystem of iEcolC_1368, a genome-scale metabolic model of Escherichia coli ATCC 8739: 3 reactions and 5 genes.

1. D Galactosamine transport via PEPPyr  periplasm
   D Galactosamine [periplasm] + Phosphoenolpyruvate [cytosol] -> D Galactosamine 6 phosphate [cytosol] + Pyruvate [cytosol]
   Genes: EcolC_0564 and EcolC_0560 and EcolC_0559 and EcolC_0558

2. N Acetyl D Galactosamine 6 phosphate isomerase, EC 5.3.1.-
   D Galactosamine 6 phosphate + H2O -> Ammonium + D-Tagatose 6-phosphate  (cytosol)
   Genes: EcolC_0557

3. D Galactosamine 6 phosphate isomerase
   N Acetyl D galactosamine 6 phosphate + H2O -> D Galactosamine 6 phosphate + Ammonium  (cytosol)
   Genes: EcolC_0557

Subsystem: Alternate Carbon source